MNXR131229: 4-hydroxyphenylacetate decarboxylase

Reaction: CO2 (MNXM13) + 4-methylcatechol (MNXM961) = H(+) (MNXM1) + 3,4-dihydroxyphenylacetate (MNXM645)
Mass and charge balanced.
Compounds:
- CO2 (MNXM13; chebi:16526), CO2, charge 0, SMILES O=C=O
- 4-methylcatechol (MNXM961; chebi:17254), C7H8O2, charge 0, SMILES CC1=CC(O)=C(O)C=C1
- H(+) (MNXM1; mnx:PROTON), H, charge 1, SMILES [H+]
- 3,4-dihydroxyphenylacetate (MNXM645; chebi:17612), C8H7O4, charge -1, SMILES O=C([O-])CC1=CC=C(O)C(O)=C1
EC numbers: 4.1.1.83 (4-hydroxyphenylacetate decarboxylase)

The same reaction in each source database:
- MetaCyc RXN-20409: (3,4-dihydroxyphenyl)acetate + H+ => 4-methylcatechol + CO2
- Rhea 62556: 3,4-dihydroxyphenylacetate + H(+) = 4-methylcatechol + CO2
- SABIO-RK 12325: H+ + 3,4-Dihydroxyphenylacetate = CO2 + 4-Methylcatechol
- VMH 4HPHACDC2: h + (3,4-dihydroxyphenyl)acetate => Carbon dioxide + 4-Methylcatechol
